RASAL3 (RAS protein activator like 3)
Signalling relations curated in SPIKE. Organism: Homo sapiens.

- Member of: RASGAPs (family)
- Interacts with: YWHAZ (Y2H) [PMID 20936779]; YWHAE (Y2H) [PMID 20936779]